Caption: Synthesis pathway and structure of the Schiff base ligands: (a) HPhe obtained with l-phenylalanine, and (b) HTrp obtained with tryptophan.
Paper: Synthesis of the Bacteriostatic Poly(l-Lactide) by Using Zinc (II)[(acac)(L)H2O] (L = Aminoacid-Based Chelate Ligands) as an Effective ROP Initiator. Renata Barczyńska-Felusiak, et al. Int J Mol Sci. 2021 Jul;22(13):6950. PMC8268828, F1
Pathway figure: Synthesis of the Bacteriostatic Poly(l-Lactide) by Using Zinc (II)[(acac)(L)H2O] (L = Aminoacid-Based Chelate Ligands) as an Effective ROP Initiator
